Organism: Drosophila melanogaster

Components:
- zinc(2+) (CHEBI:29105)
- CSN8 (COP9 signalosome complex subunit 8, UniProt Q7KTH8)
- CSN3 (COP9 signalosome complex subunit 3, UniProt Q8SYG2)
- alien (COP9 signalosome complex subunit 2, UniProt Q94899)
- CSN4 (COP9 signalosome complex subunit 4, UniProt Q9V345)
- CSN7 (COP9 signalosome complex subunit 7, UniProt Q9V4S8)
- CSN6 (COP9 signalosome complex subunit 6, UniProt Q9VCY3)
- CSN1a (UniProt Q9VJR9)
- CSN5 (COP9 signalosome complex subunit 5, UniProt Q9XZ58)

EC: 3.4
Evidence: biological system reconstruction evidence based on inference from background scientific knowledge used in manual assertion (ECO:0005547)
References: PMID 14570571, PMID 10531038, PMID 25106867

Complex: COP9 signalosome complex, testis-specific variant
Complex Portal accession: CPX-7964

Plays a central role in the regulation of the E3-cullin RING ubiquitin ligases, deNEDDylating the cullin subunit via the isopeptidase activity of the CNS5 subunit. CSN1a lacks a PCI domain (IPR000717) and is primarily expressed in the testis.

Gene Ontology: COP9 signalosome (GO:0008180); deNEDDylase activity (GO:0019784); regulation of protein neddylation (GO:2000434)